Reaction: UMP (MNXM1104823) + a lipid X (MNXM1133688) + 2 H(+) (MNXM1) = a UDP-2-N,3-O-bis[(3R)-3-hydroxyacyl]-alpha-D-glucosamine (MNXM742122) + H2O (WATER)
Mass and charge balanced.
Compounds:
- UMP (MNXM1104823; chebi:57865), C9H11N2O9P, charge -2, SMILES O=C1C=CN([C@@H]2O[C@H](COP(=O)([O-])[O-])[C@@H](O)[C@H]2O)C(=O)N1
- a lipid X (MNXM1133688; chebi:176338), C12H18NO12P*2, charge -2, SMILES [*][C@@H](O)CC(=O)N[C@H]1[C@@H](OP(=O)([O-])[O-])O[C@H](CO)[C@@H](O)[C@@H]1OC(=O)C[C@@H]([*])O
- H(+) (MNXM1; mnx:PROTON), H, charge 1, SMILES [H+]
- a UDP-2-N,3-O-bis[(3R)-3-hydroxyacyl]-alpha-D-glucosamine (MNXM742122; chebi:137748), C21H29N3O20P2*2, charge -2, SMILES [*][C@@H](O)CC(=O)N[C@H]1[C@@H](OP(=O)([O-])OP(=O)([O-])OC[C@H]2O[C@@H](N3C=CC(=O)NC3=O)[C@H](O)[C@@H]2O)O[C@H](CO)[C@@H](O)[C@@H]1OC(=O)C[C@@H]([*])O
- H2O (WATER; mnx:WATER), H2O, charge 0, SMILES [H]O[H]

The same reaction in each source database:
- Rhea: a UDP-2-N,3-O-bis[(3R)-3-hydroxyacyl]-alpha-D-glucosamine + H2O = a lipid X + UMP + 2 H(+)

Names: UDP-2,3-diacylglucosamine diphosphatase
EC numbers: 3.6.1.54 (UDP-2,3-diacylglucosamine diphosphatase)
Source identifiers: Rhea 67824
MetaNetX MNXR200995
